# ZFHX3
Organism: Homo sapiens
Identifier: Q15911
Protein name: Zinc finger homeobox protein 3

Regulation collected from pathway and interaction resources:
1. ATM (Serine-protein kinase ATM) activates ZFHX3 [REACH, SIGNOR, SPIKE, Sparser; PMID 21729327, 16251211, 17525332]
2. TRIM25 (E3 ubiquitin/ISG15 ligase TRIM25) inhibits ZFHX3 [SIGNOR; PMID 22452784]
3. ESR1 (Estrogen receptor) induces transcription of ZFHX3 [DoRothEA-A, ExTRI, HTRIdb, PAZAR, ReMap, TRRUST, DoRothEA confidence A; PMID 18414489, 21367855]
4. AR (Androgen receptor) regulates transcription of ZFHX3 [HTRIdb; PMID 20610535]
5. PGR (Progesterone receptor) induces transcription of ZFHX3 [ExTRI, NTNU.Curated, ReMap, DoRothEA confidence D; PMID 23159610]
6. Phosphorylation at Ser1180 by ATM [REACH, SIGNOR, Sparser; PMID 21729327]
7. Binding partners, no direction known: NINL [HPRD, SPIKE; PMID 16189514]; PIAS3 [HPRD, Lit-BM-17, SPIKE; PMID 14715251, 16251211]; PRPF40A [HPRD, SPIKE; PMID 9171351, 16713569]

Intercellular roles and location: intracellular